Curated chemical-gene interactions, Comparative Toxicogenomics Database
Organism: Mus musculus

Effects on cell and tissue processes:
- the compound results in increased DNA transport, in Skin, Cell Line, Tumor (PMID 21171618)

Compound: 1,2-dioleoyl-glycero-3-phosphatidyl ethanolamine (MeSH C410262)
